Pelargonidin 3-O-glucoside + UDP-L-rhamnose <=> Pelargonidin 3-O-rutinoside + UDP
KEGG reaction R06802

Equation:
Pelargonidin 3-O-glucoside + UDP-L-rhamnose <=> Pelargonidin 3-O-rutinoside + UDP

Compounds:
  UDP (C00015, C9H14N2O12P2)
  UDP-L-rhamnose (C02199, C15H24N2O16P2)
  Pelargonidin 3-O-glucoside (C12137, C21H21O10)
  Pelargonidin 3-O-rutinoside (C12644, C27H31O14)

Substrate-product pairs:
  UDP / UDP-L-rhamnose (RC00005)
  Pelargonidin 3-O-glucoside / Pelargonidin 3-O-rutinoside (RC00059)

Pathways:
  Anthocyanin biosynthesis (map00942)

Enzymes:
  (EC 2.4.1.-)

Comment:
  enzymes not yet characterized
